Relations of Homo sapiens PPP3CA in HumanCyc, through Pathway Commons
The pairs below are inferred automatically from reactions and complexes. Any citations are for those, not for the pair itself.

PPP3CA catalyses a step that precedes the step catalysed by GALNT1 [PMID 7592619, 8690719]; GALNT10; GALNT11; GALNT12; GALNT13; GALNT14; GALNT15; GALNT16; GALNT17; GALNT18; GALNT2; GALNT3; GALNT4; GALNT5; GALNT6; GALNT7; GALNT8; GALNT9; GALNTL6; OGT [PMID 2137449]; SELENOO [PMID 30270044].